Organisms with evidence: Escherichia coli K-12 substr. MG1655
Source: MetaCyc
The source copy stores no step order; order and directions below are inferred from shared metabolites.

Steps:
1. an [HPr protein]-Nπ-phospho-L-histidine + D-glucopyranose [out] => D-glucopyranose 6-phosphate + an [HPr]-L-histidine (EC 2.7.1.199)
   enzyme: transport and phosphorylation of D-glucopyranose [Escherichia coli], encoded by ptsG (b1101) + crr (b2417)
   enzyme: D-glucopyranose PTS permease [Escherichia coli], encoded by manZ (b1819) + manY (b1818) + manX (b1817)
   enzyme: transport and phosphorylation of D-glucose [Escherichia coli], encoded by bglF (b3722)
2. D-glucopyranose 6-phosphate + NADP+ => 6-phospho D-glucono-1,5-lactone + NADPH + H+ (EC 1.1.1.49)
   enzyme: glucose-6-phosphate dehydrogenase [Methylobacillus flagellatus], encoded by zwf (Q9L9P7); inhibited by ATP, D-ribulose 5-phosphate
   enzyme: glucose-6-phosphate dehydrogenase [Saccharomyces cerevisiae], encoded by ZWF1 (YNL241C)
   enzyme: NADP+-dependent glucose-6-phosphate dehydrogenase [Escherichia coli], encoded by zwf (b1852); inhibited by NADPH (competitive); located in cytosol
   enzyme: glucose-6-phosphate 1-dehydrogenase [Leuconostoc mesenteroides], encoded by zwf (P11411); inhibited by pyridoxal 5'-phosphate (competitive), 1-fluoro-2,4-dinitrobenzene
   enzyme: glucose-6-phosphate 1-dehydrogenase [Homo sapiens], encoded by G6PD (P11413)
3. 6-phospho D-glucono-1,5-lactone + H2O => H+ + D-gluconate 6-phosphate (EC 3.1.1.31)
   enzyme: 6-phosphogluconolactonase [Homo sapiens], encoded by H6PD (O95479); located in endoplasmic reticulum
   enzyme: 6-phosphogluconolactonase, gene not recorded
   enzyme: 6-phosphogluconolactonase [Homo sapiens], encoded by PGLS (O95336)
   enzyme: 6-phosphogluconolactonase [Escherichia coli], encoded by pgl (b0767); located in cytosol
   enzyme: 6-phosphogluconolactonase [Arabidopsis thaliana], encoded by AT5G24400; located in peroxisome, chloroplast
4. D-gluconate 6-phosphate => 2-dehydro-3-deoxy-D-gluconate 6-phosphate + H2O (EC 4.2.1.12)
   enzyme: phosphogluconate dehydratase [Escherichia coli], encoded by edd (b1851); inhibited by Cd2+, EDTA, Cu2+, hydrogen peroxide, superoxide, p-chloromercuriphenylsulfonate; located in cytosol
5. 2-dehydro-3-deoxy-D-gluconate 6-phosphate => D-glyceraldehyde 3-phosphate + pyruvate (EC 4.1.2.55, 4.1.2.14)
   enzyme: 2-keto-3-deoxygluconate 6-phosphate aldolase [Escherichia coli], encoded by eda (b1850); inhibited by D-glyceraldehyde 3-phosphate (competitive), D-gluconate 6-phosphate (competitive); located in cytosol
   enzyme: 2-dehydro-3-deoxy-D-gluconate-6-phosphate aldolase [Dickeya dadantii], encoded by kdgA (Dda3937_03573)
   enzyme: 2-dehydro-3-deoxy-phosphogluconate aldolase [Salmonella enterica subsp. enterica serovar Typhimurium str. 14028S], encoded by dgaF (STM14_4543)
   enzyme: 2-dehydro-3-deoxy-phosphogluconate aldolase [Thermotoga maritima], encoded by TM0066 (Q9WXS1)
   enzyme: 2-dehydro-3-deoxy-phosphogluconate aldolase [Paraglaciecola sp. T6c], encoded by eda (Patl_0974)
   enzyme: 2-dehydro-3-deoxy-D-gluconate-6-phosphate D-glyceraldehyde-3-phosphate-lyase (pyruvate-forming), gene not recorded (protein 2-keto-3-deoxy-(6-phospho)-gluconate aldolase subunit)
   enzyme: 2-dehydro-3-deoxy-phosphogluconate aldolase [Thermoproteus tenax], encoded by kdgA
6. β-D-fructose 1,6-bisphosphate + H2O => β-D-fructofuranose 6-phosphate + phosphate (EC 3.1.3.11)
   enzyme: fructose-1,6-bisphosphatase [Arabidopsis thaliana], encoded by FINS1 (At1g43670); located in cytoplasm, nucleus
   enzyme: fructose-1,6-bisphosphatase [Escherichia coli], encoded by fbp (b4232); cofactors: Mg2+; activated by sulfate, citrate, phosphoenolpyruvate; inhibited by β-D-glucose 6-phosphate, β-D-fructose 2,6-bisphosphate (competitive), phosphoenolpyruvate, AMP (noncompetitive); located in cytosol
   enzyme: fructose-1,6-bisphosphatase [Homo sapiens], encoded by FBP1 (P09467), FBP2 (O00757)
   enzyme: fructose 1,6-bisphosphatase [Synechocystis sp. PCC 6803], encoded by slr2094; inhibited by AMP
   enzyme: fructose-1,6-bisphosphatase [Escherichia coli], encoded by glpX (b3925); cofactors: Mn2+; activated by phosphoenolpyruvate; inhibited by phosphate (competitive), ADP, Li+; located in cytosol
   enzyme: fructose 1,6-bisphosphatase [Arabidopsis thaliana], encoded by HCEF1 (At3g54050); located in chloroplast stroma, chloroplast
   enzyme: fructose-1,6-biphosphate phosphatase [Escherichia coli], encoded by phoA (b0383); located in periplasm (sensu Gram-negative Bacteria)
   enzyme: fructose 1,6-bisphosphatase [Escherichia coli], encoded by ybhA (b0766); cofactors: Mg2+; located in cytosol
   enzyme: fructose-1,6-bisphosphatase [Escherichia coli], encoded by yggF (b2930); cofactors: Mn2+; activated by L-dithiothreitol; inhibited by phosphate, Li+, potassium chloride, ATP; located in cytosol
   enzyme: fructose 1,6-bisphosphatase [Synechocystis sp. PCC 6803], encoded by fbp (slr0952)
   follows step 8
7. α-D-glucose 6-phosphate <=> β-D-fructofuranose 6-phosphate (EC 5.3.1.9)
   enzyme: phosphoglucose isomerase [Arabidopsis thaliana], encoded by PGI1 (At4g24620); located in plastid
   enzyme: glucose-6-phosphate isomerase [Escherichia coli], encoded by pgi (b4025); inhibited by phosphoenolpyruvate (competitive), D-gluconate 6-phosphate; located in cytosol
   enzyme: phosphohexose isomerase, gene not recorded; inhibited by Hg2+, Ni2+, Sr2+, Zn2+, Cd2+, D-gluconate 6-phosphate (competitive), D-ribulose 5-phosphate (competitive), D-ribose 5-phosphate (competitive)
   enzyme: glucose-6-phosphate isomerase [Saccharomyces cerevisiae], encoded by PGI1 (YBR196C)
   enzyme: glucose-6-phosphate isomerase, gene not recorded (protein cytosolic glucose-6-phosphate isomerase)
   enzyme: glucose-6-phosphate isomerase [Spinacia oleracea], encoded by GPIS; located in cytoplasm
   enzyme: glucose-6-phosphate isomerase [Bifidobacterium bifidum], encoded by pgi
   enzyme: glucose-6-phosphate isomerase [Sulfolobus tokodaii], encoded by ST0242 (STK_02420)
   enzyme: glucose-6-phosphate isomerase [Lactobacillus fermentum], encoded by fruI (Q83XM3)
   enzyme: glucose-6-phosphate isomerase [Lactococcus lactis], encoded by pgi (LL2168)
   enzyme: glucose-6-phosphate isomerase [Homo sapiens], encoded by GPI (P06744)
   enzyme: glucose-6-phosphate isomerase [Mycoplasma pneumoniae], encoded by pgi (MPN_250); located in cytosol
   enzyme: glucose-6-phosphate isomerase [Giardia intestinalis], encoded by GL50803_9115 (E2RTY6)
   enzyme: glucose-6-phosphate isomerase [Pyrococcus furiosus], encoded by pgiA (PF0196)
   enzyme: glucose-6-phosphate isomerase [Thermotoga maritima], encoded by pgi (TM_1385)
   enzyme: glucose-6-phosphate isomerase [Mycobacterium tuberculosis], encoded by pgi (Rv0946c); located in inner membrane (sensu Actinobacteria), cytosol
8. ATP + β-D-fructofuranose 6-phosphate => H+ + ADP + β-D-fructose 1,6-bisphosphate (EC 2.7.1.11)
   enzyme: 6-phosphofructose kinase [Escherichia coli], encoded by pfkA (Z5460)
   enzyme: 6-phosphofructokinase, gene not recorded (protein cytosolic 6-phosphofructokinase); inhibited by ATP
   enzyme: 6-phosphofructokinase [Homo sapiens], encoded by PFKP (Q01813), PFKM (P08237), PFKL (P17858); located in cytosol
   enzyme: 6-phosphofructokinase, gene not recorded (protein 6-phosphofructokinase subunit); activated by citrate (allosteric), β-D-fructofuranose 6-phosphate (allosteric); inhibited by 3-phospho-D-glycerate, phosphoenolpyruvate, 2-phospho-D-glycerate, ATP, ADP (competitive), sodium sulfate, ADP (uncompetitive)
   enzyme: phosphofructokinase [Thermotoga maritima], encoded by pfkA (TM_0209)
   enzyme: 6-phosphofructokinase, gene not recorded (protein plastidic 6-phosphofructokinase); activated by phosphate; inhibited by 2-phospho-D-glycerate, 2-phosphoglycolate, phosphoenolpyruvate, 3-phospho-D-glyceroyl phosphate, ADP
   enzyme: 6-phosphofructokinase [Mycoplasma pneumoniae], encoded by pfkA (MPN_302)
   enzyme: 6-phosphofructokinase [Escherichia coli], encoded by pfkA (b3916); cofactors: Mg2+; activated by GDP (allosteric), β-D-fructofuranose 6-phosphate, ADP (allosteric); inhibited by phosphoenolpyruvate (allosteric); located in cytosol
   enzyme: 6-phosphofructokinase, gene not recorded (protein cytosolic 6-phosphofructokinase); inhibited by 3-phospho-D-glyceroyl phosphate, 2-phosphoglycolate, ADP, phosphoenolpyruvate
   enzyme: phosphofructokinase [Saccharomyces cerevisiae], encoded by PFK1 (YGR240C) + PFK2 (YMR205C); located in cytosol, mitochondrial outer membrane, mitochondrion, cytoplasm
   enzyme: 6-phosphofructokinase [Escherichia coli], encoded by pfkB (b1723); cofactors: Mg2+; activated by PTSH-MONOMER (allosteric); inhibited by β-D-fructose 1,6-bisphosphate (competitive), phosphate, ATP (allosteric), K+; located in cytosol
   enzyme: 6-phosphofructokinase, gene not recorded (protein chloroplastic 6-phosphofructokinase); inhibited by ATP, 2-phosphoglycolate, 3-phospho-D-glycerate, 2-phospho-D-glycerate, phosphoenolpyruvate
   enzyme: 6-phosphofructokinase [Lactococcus lactis], encoded by pfkA (P0DOB6)
   follows step 6
9. β-D-fructose 1,6-bisphosphate <=> glycerone phosphate + D-glyceraldehyde 3-phosphate (EC 4.1.2.13)
   enzyme: fructose-1,6-bisphosphate aldolase, gene not recorded (protein cytosolic fructose-bisphosphate aldolase)
   enzyme: D-fructose-1,6-bisphosphate D-glyceraldehyde-3-phosphate-lyase (glycerone-phosphate-forming) [Methanocaldococcus jannaschii], encoded by MJ1585
   enzyme: fructose-1,6-bisphosphate aldolase, gene not recorded (protein fructose-1,6-bisphosphate aldolase subunit); inhibited by D-ribose 5-phosphate (competitive), AMP (competitive), ADP (competitive), ATP
   enzyme: fructose bisphosphate aldolase, gene not recorded (protein fructose bisphosphate aldolase subunit); inhibited by EDTA
   enzyme: fructose-bisphosphate aldolase [Homo sapiens], encoded by ALDOC (P09972), ALDOA (P04075)
   enzyme: fructose-1,6-bisphosphate aldolase [Spinacia oleracea], encoded by FBA2 (P16096); located in chloroplast
   enzyme: fructose-1,6-bisphosphate aldolase, gene not recorded; activated by D-ribose 5-phosphate; inhibited by L-dehydro-ascorbate, phosphoenolpyruvate, D-gluconate 6-phosphate
   enzyme: fructose-bisphosphate aldolase, gene not recorded
   enzyme: fructose bisphosphate aldolase [Escherichia coli], encoded by fbaA (b2925); cofactors: Zn2+; activated by ammonium, K+; inhibited by Ni2+, EDTA; located in cell wall (sensu Gram-negative Bacteria), inner membrane (sensu Gram-negative Bacteria), cytosol
   enzyme: fructose-1,6-bisphosphate aldolase [Methanocaldococcus jannaschii], encoded by aroA' (MJ0400)
   enzyme: fructose-bisphosphate aldolase, gene not recorded; cofactors: Zn2+
   enzyme: fructose-1,6-bisphosphate aldolase [Spinacia oleracea], encoded by FBA1 (P29356); located in cytosol
   enzyme: fructose-bisphosphate aldolase [Escherichia coli], encoded by fbaB (b2097); activated by citrate; inhibited by borohydride (irreversible); located in cytosol
   enzyme: fructose-1,6-bisphosphate aldolase [Pyrococcus furiosus], encoded by fba (PF1956); activated by citrate
   enzyme: D-fructose 1,6-bisphosphate aldolase, gene not recorded (protein fructose-1,6-biphosphate aldolase); inhibited by glycerone phosphate (competitive)
   enzyme: fructose-bisphosphate aldolase [Mycoplasma pneumoniae], encoded by fba (MPN_025)
   enzyme: fructose-bisphosphate aldolase [Homo sapiens], encoded by ALDOB (P05062); located in cytoplasm
   enzyme: fructose-bisphosphate aldolase [Enterococcus faecalis], encoded by fba
   enzyme: fructose-bisphosphate aldolase [Synechocystis sp. PCC 6803], encoded by fbaA (sll0018), fbaB (slr0943)
10. D-glyceraldehyde 3-phosphate + phosphate + NAD+ <=> H+ + 3-phospho-D-glyceroyl phosphate + NADH (EC 1.2.1.12)
   enzyme: glyceraldehyde-3-phosphate dehydrogenase [Thermotoga maritima], encoded by gap (TM_0688); inhibited by L-glyceraldehyde 3-phosphate (allosteric), arsenate (allosteric), D-glyceraldehyde 3-phosphate (allosteric); located in cytosol
   enzyme: NAD-dependent glyceraldehyde-3-phosphate dehydrogenase [Pinus sylvestris], encoded by GapCp1 (O65876); located in chloroplast
   enzyme: glyceraldehyde-3-phosphate dehydrogenase [Mycoplasma pneumoniae], encoded by gapA (MPN_430); located in cytosol
   enzyme: glyceraldehyde 3-phosphate dehydrogenase [Arabidopsis thaliana], encoded by GapA-1 (At3g26650)
   enzyme: NAD+-dependent glyceraldehyde-3-phosphate dehydrogenase [Streptococcus mutans], encoded by gapC (Q8DVV3); inhibited by NADH (competitive), β-D-fructose 1,6-bisphosphate (competitive), cyclic-AMP (competitive), AMP (competitive), ADP (competitive), ATP (competitive), phosphoenolpyruvate (noncompetitive)
   enzyme: glyceraldehyde 3-phosphate dehydrogenase [Solanum tuberosum], encoded by GAPC (Q8LK04)
   enzyme: glyceraldehyde-3-phosphate dehydrogenase, gene not recorded (protein GAP)
   enzyme: glyceraldehyde-3-phosphate dehydrogenase [Lactobacillus delbrueckii], encoded by gap (O32755)
   enzyme: glyceraldehyde-3-phosphate dehydrogenase [Escherichia coli], encoded by gapA (b1779); activated by arsenate; inhibited by iodoacetate; located in cytosol
   enzyme: glyceraldehyde 3-phosphate dehydrogenase, gene not recorded (protein glyceraldehyde 3-phosphate dehydrogenase subunit); inhibited by Cu2+, Hg2+, p-chloromercuribenzoate, iodoacetamide
   enzyme: glyceraldehyde-3-phosphate dehydrogenase [Ogataea angusta], encoded by GPD (HPODL_04957)
   enzyme: glyceraldehyde-3-phosphate dehydrogenase [Homo sapiens], encoded by GAPDHS (HSD-35)
   enzyme: NAD-dependent glyceraldehyde-3-phosphate dehydrogenase, gene not recorded; inhibited by NADH (competitive), 2,3-diphospho-D-glycerate (competitive)
   enzyme: glyceraldehyde-3-phosphate dehydrogenase [Homo sapiens], encoded by GAPDH (CDABP0047); located in cytoplasm
   enzyme: glyceraldehyde-3-phosphate dehydrogenase [Bacillus coagulans], encoded by gap
   follows step 5
11. 3-phospho-D-glyceroyl phosphate + ADP <=> 3-phospho-D-glycerate + ATP (EC 2.7.2.3)
   enzyme: phosphoglycerate kinase [Homo sapiens], encoded by PGK2 (P07205); located in cytosol
   enzyme: phosphoglycerate kinase [Escherichia coli], encoded by pgk (b2926); cofactors: Mg2+; located in cytosol
   enzyme: phosphoglycerate kinase [Candida boidinii], encoded by PGK (Q5KTR2)
   enzyme: phosphoglycerate kinase [Thermotoga maritima], encoded by pgk (TM_0689); located in cytosol
   enzyme: 3-phosphoglycerate kinase, gene not recorded (protein cytosolic 3-phosphoglycerate kinase); inhibited by ATP
   enzyme: phosphoglycerate kinase [Mycoplasma pneumoniae], encoded by pgk (MPN_429); located in cytosol
   enzyme: phosphoglycerate kinase [Homo sapiens], encoded by PGK1 (MIG10)
   enzyme: 3-phosphoglycerate kinase [Spinacia oleracea], encoded by PGK1 (P29409); inhibited by ATP; located in chloroplast
   enzyme: phosphoglycerate kinase [Lactobacillus delbrueckii], encoded by pgk (O32756)
   enzyme: phosphoglycerate kinase [Synechocystis sp. PCC 6803], encoded by pgk; located in cytosol
12. 3-phospho-D-glycerate <=> 2-phospho-D-glycerate (EC 5.4.2.12)
   enzyme: 2,3-bisphosphoglycerate-independent phosphoglycerate mutase [Escherichia coli], encoded by gpmM (b3612); cofactors: Mn2+; located in cytosol
   enzyme: 2,3-bisphosphoglycerate-independent phosphoglycerate mutase [Mycoplasma pneumoniae], encoded by pgmI (MPN_628)
   enzyme: phosphoglycerate mutase [Methanothermobacter thermautotrophicus], encoded by apgM1 (MTH_1591), apgM2 (MTH_418)
   enzyme: 2,3-bisphosphoglycerate-independent phosphoglycerate mutase [Methanocaldococcus jannaschii], encoded by apgM1 (MJ1612); activated by Mg2+ (allosteric)
   enzyme: 2,3-bisphosphoglycerate-dependent phosphoglycerate mutase [Zea mays], encoded by PGAM-i (P30792); located in cytosol
   enzyme: phosphoglycerate mutase [Synechococcus elongatus], encoded by pgam1 (Q31R02)
   enzyme: 2,3-bisphosphoglycerate-independent phosphoglycerate mutase [Pyrococcus furiosus], encoded by pgm
13. 3-phospho-D-glycerate <=> 2-phospho-D-glycerate (EC 5.4.2.11)
   enzyme: 2,3-bisphosphoglycerate-dependent phosphoglycerate mutase [Saccharomyces cerevisiae], encoded by GPM1 (YKL152C); cofactors: 2,3-diphospho-D-glycerate
   enzyme: 2,3-bisphosphoglycerate-dependent phosphoglycerate mutase [Homo sapiens], encoded by BPGM (P07738), PGAM2 (P15259); cofactors: 2,3-diphospho-D-glycerate
   enzyme: 2,3-bisphosphoglycerate-dependent phosphoglycerate mutase [Homo sapiens], encoded by PGAM1 (CDABP0006); cofactors: 2,3-diphospho-D-glycerate; located in cytosol
   enzyme: phosphoglycerate mutase [Escherichia coli], encoded by gpmA (b0755); cofactors: 2,3-diphospho-D-glycerate; inhibited by vanadate, phosphate, K+; located in cytosol
   enzyme: 2,3-bisphosphoglycerate-dependent phosphoglycerate mutase [Thermotoga maritima], encoded by apgM (TM_1774); cofactors: 2,3-diphospho-D-glycerate
   follows step 11
14. 2-phospho-D-glycerate <=> phosphoenolpyruvate + H2O (EC 4.2.1.11)
   enzyme: phosphoglycerate enolase [Homo sapiens], encoded by ENO2 (P09104), ENO3 (P13929), ENO1 (P06733); located in cytosol
   enzyme: enolase [Pyrococcus furiosus], encoded by eno (PF0215); cofactors: Mn2+, Mg2+; inhibited by citrate (competitive), D-threo-isocitrate
   enzyme: enolase [Saccharomyces cerevisiae], encoded by ENO2 (YHR174W)
   enzyme: enolase, gene not recorded (protein cytosolic enolase); activated by Mg2+; inhibited by diphosphate (competitive), Ni2+ (competitive), 2-phosphoglycolate (competitive), fluoride, Ca2+ (noncompetitive)
   enzyme: enolase, gene not recorded (protein Eno); cofactors: Mg2+; inhibited by phosphate (competitive), fluoride (competitive)
   enzyme: enolase [Hevea brasiliensis], encoded by ENO1 (Q9LEJ0)
   enzyme: enolase [Synechococcus elongatus], encoded by eno (Synpcc7942_0639)
   enzyme: enolase, gene not recorded
   enzyme: phosphopyruvate hydratase [Methanothermobacter thermautotrophicus], encoded by eno (MTH_43)
   enzyme: enolase [Escherichia coli], encoded by eno (b2779); cofactors: Mg2+; inhibited by fluoride; located in cytosol, extracellular space, cytoskeleton
   enzyme: enolase [Streptococcus mutans], encoded by eno (SMU_1247); activated by Mg2+ (allosteric); inhibited by fluoride (competitive), fluoride (noncompetitive), acidulated phosphate fluoride (competitive)
   enzyme: enolase [Mycoplasma pneumoniae], encoded by eno (MPN_606)
   enzyme: enolase [Lactobacillus plantarum], encoded by eno (Q5NJY7)
   enzyme: enolase [Arabidopsis thaliana], encoded by LOC2 (At2g36530); located in cytoplasm
   enzyme: enolase, gene not recorded (protein plastidic enolase); activated by Mg2+; inhibited by Ca2+ (competitive), 2-phosphoglycolate (competitive), diphosphate (competitive), fluoride, Ni2+ (competitive)
   enzyme: enolase [Thermotoga maritima], encoded by eno; located in cytosol
   enzyme: enolase [Methylobacterium extorquens], encoded by eno
   follows step 12
15. H+ + phosphoenolpyruvate + ADP => pyruvate + ATP (EC 2.7.1.40)
   enzyme: pyruvate kinase, gene not recorded (protein pyruvate kinase α subunit + pyruvate kinase β subunit); cofactors: K+, Mg2+; activated by D-gluconate 6-phosphate (allosteric); inhibited by oxalate, 2-oxoglutarate, citrate
   enzyme: pyruvate kinase, gene not recorded (protein pyruvate kinase subunit); activated by Co2+ (allosteric), Mn2+ (allosteric), Mg2+ (allosteric), phosphoenolpyruvate (allosteric)
   enzyme: pyruvate kinase, gene not recorded (protein pyruvate kinase subunit); cofactors: K+, Mg2+; inhibited by β-D-fructose 1,6-bisphosphate, L-glutamate (allosteric), ATP (allosteric)
   enzyme: pyruvate kinase [Escherichia coli], encoded by pykF (b1676); cofactors: K+, Mg2+; activated by Ca2+, β-D-fructose 1,6-bisphosphate (allosteric), PTSH-MONOMER (allosteric); inhibited by ATP, Ca2+, GTP, succinyl-CoA; located in cytosol
   enzyme: pyruvate kinase [Synechococcus elongatus], encoded by pyk (Q31S39)
   enzyme: pyruvate kinase, gene not recorded (protein pyruvate kinase subunit); activated by Mg2+ (allosteric), Mn2+ (allosteric), β-D-fructose 1,6-bisphosphate (allosteric), ammonium (allosteric), K+ (allosteric); inhibited by phosphate (allosteric)
   enzyme: pyruvate kinase [Lactococcus lactis], encoded by pyk (LL1332); cofactors: Mg2+; activated by β-D-fructose 1,6-bisphosphate (allosteric)
   enzyme: pyruvate kinase [Homo sapiens], encoded by PKLR (P30613)
   enzyme: pyruvate kinase, gene not recorded; cofactors: K+, Mg2+; activated by L-aspartate (allosteric); inhibited by L-glutamate (allosteric), rutin, oxalate, quercetin
   enzyme: pyruvate kinase [Escherichia coli], encoded by pykA (b1854); cofactors: K+, Mg2+; activated by D-ribose 5-phosphate, AMP (allosteric), D-glucose 6-phosphate; inhibited by phosphate (noncompetitive); located in cytosol
   enzyme: pyruvate kinase [Thermotoga maritima], encoded by pyk (TM_0208)
   enzyme: pyruvate kinase, gene not recorded (protein pyruvate kinase subunit); cofactors: K+, Mg2+; activated by L-aspartate, CMP (allosteric), GMP, AMP, phosphate, L-tryptophan, GDP, 3-phospho-D-glycerate, UDP (allosteric); inhibited by oxalate (competitive), ATP (competitive), fumarate, ATP (noncompetitive), oxalate (noncompetitive), Ni2+, Ca2+, citrate
   enzyme: pyruvate kinase [Homo sapiens], encoded by PKM2 (P14618); located in cytosol
   enzyme: pyruvate kinase, gene not recorded
   enzyme: pyruvate kinase, gene not recorded; cofactors: Mn2+, Mg2+; activated by glucose-1,6-bisphosphate, β-D-fructose 1,6-bisphosphate, cyclic-AMP; inhibited by ADP, ATP, L-alanine (allosteric), Ca2+
   enzyme: pyruvate kinase [Thermoproteus tenax], encoded by pyk
   enzyme: pyruvate kinase [Pyrococcus furiosus], encoded by PF1188
   enzyme: pyruvate kinase [Streptococcus sanguinis], encoded by pykF
16. 2 H+ + phosphate + phosphoenolpyruvate + AMP <=> H2O + pyruvate + ATP (EC 2.7.9.2)
   enzyme: phosphoenolpyruvate synthetase [Escherichia coli], encoded by ppsA (b1702); cofactors: Mg2+; inhibited by 2-oxoglutarate, oxalate, fluoride, phosphoenolpyruvate, oxaloacetate, AMP, ADP, p-hydroxymercuribenzoate; located in cytosol
   enzyme: phosphoenolpyruvate synthetase [Pyrococcus furiosus], encoded by ppsA (PF0043); cofactors: Ca2+
   enzyme: pyruvate, water dikinase, gene not recorded (protein pyruvate, water dikinase monomer)
   follows step 14
17. D-glyceraldehyde 3-phosphate <=> glycerone phosphate (EC 5.3.1.1)
   enzyme: triosephosphate isomerase [Lactococcus lactis], encoded by tpiA (LL1134)
   enzyme: D-glyceraldehyde-3-phosphate aldose-ketose-isomerase [Methanocaldococcus jannaschii], encoded by tpiA (MJ1528)
   enzyme: triosephosphate isomerase [Lactobacillus delbrueckii], encoded by tpiA (O32757)
   enzyme: triose phosphate isomerase, gene not recorded (protein cytosolic triose phosphate isomerase); inhibited by β-D-fructose 1,6-bisphosphate, 2-phosphoglycolate, succinate, ATP, citrate, 2-phospho-D-glycerate (competitive), 2,3-diphospho-D-glycerate (competitive), β-D-glucose 6-phosphate, β-D-fructofuranose 6-phosphate, 3-phospho-D-glycerate (competitive), α-D-glucopyranose 1-phosphate, phosphoenolpyruvate (competitive), chloroacetol-phosphate (irreversible)
   enzyme: triosephosphate isomerase [Methanothermobacter thermautotrophicus], encoded by tpiA (MTH_1041)
   enzyme: triosephosphate isomerase [Thermotoga maritima], encoded by pgk (TM_0689); located in cytosol
   enzyme: triosephosphate isomerase [Synechocystis sp. PCC 6803], encoded by tpiA (Q95554)
   enzyme: triosephosphate isomerase [Homo sapiens], encoded by TPI1 (P60174)
   enzyme: triose phosphate isomerase [Pyrococcus woesei], encoded by tpiA (P62003)
   enzyme: triosephosphate isomerase [Mycoplasma pneumoniae], encoded by tpiA (MPN_629)
   enzyme: triosephosphate isomerase, gene not recorded (protein cytosolic triosephosphate isomerase); inhibited by iodoacetate, arsenate (competitive), 2-phosphoglycolate (competitive), copper sulfate, p-hydroxymercuribenzoate
   enzyme: triose-phosphate isomerase [Arabidopsis thaliana], encoded by CTIMC (At3g55440); inhibited by glutathione disulfide
   enzyme: triosephosphate isomerase, gene not recorded (protein plastidic triosephosphate isomerase); inhibited by p-hydroxymercuribenzoate, copper sulfate, iodoacetate, arsenate (competitive), 2-phospho-D-glycerate (competitive)
   enzyme: triose-phosphate isomerase [Escherichia coli], encoded by tpiA (b3919); inhibited by 2-phosphoglycolate (competitive); located in cytosol
   follows step 5, 9

Genes (94): ptsG, crr, manZ, manY, manX, bglF, zwf, ZWF1, G6PD, H6PD, PGLS, pgl, AT5G24400, edd, eda, kdgA, dgaF, TM0066, FINS1, fbp, FBP1, slr2094, FBP2, glpX, HCEF1, phoA, ybhA, yggF, PGI1, pgi, GPIS, ST0242, fruI, GPI, GL50803_9115, pgiA, pfkA, PFKP, PFKM, PFK1, PFK2, pfkB, PFKL, MJ1585, ALDOC, FBA2, ALDOA, fbaA, aroA', FBA1, fbaB, fba, ALDOB, gap, GapCp1, gapA, GapA-1, gapC, GAPC, GPD, GAPDHS, GAPDH, PGK2, pgk, PGK, PGK1, gpmM, pgmI, apgM1, PGAM-i, apgM2, pgam1, pgm, GPM1, BPGM, PGAM1, gpmA, apgM, PGAM2, ENO2, eno, ENO1, ENO3, LOC2, pykF, pyk, PKLR, pykA, PKM2, PF1188, ppsA, tpiA, TPI1, CTIMC

Pathway name: superpathway of glycolysis and the Entner-Doudoroff pathway

Identifier: GLYCOLYSIS-E-D
Pathway class: Generation of Precursor Metabolites and Energy
Sub-pathways: glycolysis I (from glucose 6-phosphate); Entner-Doudoroff shunt
Expected taxonomic range: Eukaryota; Bacteria
